Pseudohypoparathyroidism
KEGG disease H00244
Category: Endocrine and metabolic disease

Pseudohypoparathyroidism refers to a heterogeneous group of autosomal dominant disorders characterized by hypocalcemia and hyperphosphatemia due to resistance to parathyroid hormone. The disease phenotype of type Ia is characterized by Albright hereditary osteodystrophy (AHO) and resistance PTH and many other hormones, while that of type Ib shows hypothyroidism due to resistance to TSH restricted to renal tubule cells.

[Genes]
* (PHP1A/1B/1C/PPHP) GNAS (GNAS complex locus)
* (PHP1B) STX16 (syntaxin 16)
* (PHP1B) GNAS-AS1 (GNAS antisense RNA 1)

[Pathways]
* Relaxin signaling pathway (hsa04926)
* GnRH signaling pathway (hsa04912)
* Oxytocin signaling pathway (hsa04921)

[Networks]
* CaSR-PTH signaling (nt06318)

[Subgroups]
* Pseudopseudohypoparathyroidism (PPHP)

[Classification]
* Human diseases in ICD-11 classification > 05 Endocrine, nutritional or metabolic diseases > Endocrine diseases > Disorders of the parathyroids or parathyroid hormone system > 5A50  Hypoparathyroidism
* Pathway-based classification of diseases > Endocrine system > nt06318  CaSR-PTH signaling

[Cross-references]
* ICD-11: 5A50.1
* MeSH: D011547 C548076 D011556
* OMIM: 103580 603233 612462 612463

[References]
* Mantovani G et al. Genetic analysis and evaluation of resistance to thyrotropin and growth hormone-releasing hormone in pseudohypoparathyroidism type Ib. J Clin Endocrinol Metab 92:3738-42 (2007) doi:10.1210/jc.2007-0869
* Juppner H and Bastepe M. Different mutations within or upstream of the GNAS locus cause distinct forms of pseudohypoparathyroidism. J Pediatr Endocrinol Metab 19 Suppl 2:641-6 (2006) doi:10.1515/jpem.2006.19.s2.641
* Bastepe M and Juppner H. GNAS locus and pseudohypoparathyroidism. Horm Res 63:65-74 (2005) doi:10.1159/000083895
* Patten JL et al. Mutation in the gene encoding the stimulatory G protein of adenylate cyclase in Albright's hereditary osteodystrophy. N Engl J Med 322:1412-9 (1990) PMID:2109828 [GNAS, PHP1A]
* Wu WI et al. Selective resistance to parathyroid hormone caused by a novel uncoupling mutation in the carboxyl terminus of G alpha(s). A cause of pseudohypoparathyroidism type  Ib. J Biol Chem 276:165-71 (2001) PMID:11029463 [GNAS, PHP1B]
* Linglart A et al. GNAS1 lesions in pseudohypoparathyroidism Ia and Ic: genotype phenotype relationship and evidence of the maternal transmission of the hormonal resistance. J Clin Endocrinol Metab 87:189-97 (2002) PMID:11788646 [GNAS, PHP1C]
* Bastepe M et al. Autosomal dominant pseudohypoparathyroidism type Ib is associated with a heterozygous microdeletion that likely disrupts a putative imprinting control element of GNAS. J Clin Invest 112:1255-63 (2003) PMID:14561710 [STX16]
* Bastepe M et al. Deletion of the NESP55 differentially methylated region causes loss of maternal GNAS imprints and pseudohypoparathyroidism type Ib. Nat Genet 37:25-7 (2005) PMID:15592469 [GNAS-AS1]
